Ligand: neuregulin 1 (NRG1 / glial growth factor 1)
Organism: Homo sapiens

Receptors in cell-cell communication lists:
???: listed by Kirouac 2010